Pathway figure: Silencing of Long Non-coding RNA RP1-93H18.6 Acts as a Tumor Suppressor in Cervical Cancer through the Blockade of the PI3K/Akt Axis
Paper: Silencing of Long Non-coding RNA RP1-93H18.6 Acts as a Tumor Suppressor in Cervical Cancer through the Blockade of the PI3K/Akt Axis. Qian Wang, et al. Mol Ther Nucleic Acids. 2020 Mar 6;19:304-317. PMC6938856, F10
Text mining of the figure suggests these Homo sapiens genes: CDH1, MTOR, CCND1, CTNNB1

Caption: Illustration of the Regulatory Mechanism of Silencing lncRNA RP1-93H18.6 in CCSilencing lncRNA RP1-93H18.6 can inhibit the progression of CC by inhibiting HeLa cell proliferation and EMT while promoting cell apoptosis through inactivation of the PI3K/Akt/mTOR signaling pathway. CC, cervical cancer; lncRNA, long non-coding RNA; EMT, epithelial-mesenchymal transition; PI3K, phosphatidylinositol-3-kinase; Akt, serine/threonine kinase; mTOR, mammalian target of rapamycin.
